Pathway figure: Central metabolism of T
Paper: Insight into the evolution of microbial metabolism from the deep-branching bacterium, Thermovibrio ammonificans. Donato Giovannelli, et al. eLife. 2017;6:e18990. PMC5441870, Figure 3
Candidate Homo sapiens genes, from OCR of the figure and alias matching: HADH, RTCA, NAPA, NDP

Caption: Enzyme names are reported together with the gene locus number (Theam_number). Primary compounds involved in reactions were also reported, however visualized reactions are not complete. Pathways were arbitrarily color coded according to their reconstructed function and are consistent throughout the paper. Solid shapes represent genes for which the enzyme was found in the proteome, while outlined shapes were only identified in the genome. Circled numbers 1 to 6 represent reaction numbers of the putative reductive acetyl-CoA pathway as described in the text. Abbreviations: NITRATE AMMONIFICATION: NapCMADGH – Periplasmic nitrate reductase complex; NirA – Putative nitrite reductase; AmtB – ammonia transporter; GlnA – L-Glutamine synthetase; GltA – Glutamate synthetase. HYDROGEN OXIDATION: HynABC – Ni-Fe Membrane bound hydrogenase; FrhACB – Cytosolic Ni-Fe hydrogenase/putative coenzyme F420 hydrogenase; HupD – Cyrosolic Ni-Fe hydrogenase maturation protease; HypA-F – Hydrogenases expression/synthesis accessory proteins; EchABCEF – Ech membrane bound hydrogenase complex; HydAB – Cytosolic Ni-Fe hydrogenases potentially involved in ferredoxin reduction; Hdr? – Missing heterodisulfide reductase CoB-CoM; FdhABC – Formate dehydrogenase. ENERGY PRODUCTION: NADH dehydrogenase and ATP synthetase are reported without the names of the single units; Nhe – Sodium/hydrogen symporter. SULFUR REDUCTION: Sqr – Putative sulfate quinone reductase involved in sulfur respiration; Nsr? – FAD/NAD nucleotide-disulphide oxidoreductase; Aps – Sulfate adenylyl transferase and kinase involved in assimilation of sulfur. FLAGELLAR COMPLEX: for simplicity single unit names are not reported. REDUCTIVE ACETYL-CoA: Fhs – Proposed reverse formyl-THF deformylase; PurHT – Formyltransferases (phosphoribosylaminoimidazolecarboxamide and phosphoribosylglycinamide) FolD – Methenyl-THF cyclohydrolase and dehydrogenase; MetVF – Methylene-THF reductase; MetR – Putative methyl-transferase; CodH – Carbon monoxyde dehydrogenase; AcsA – Acetyl-CoA ligase/synthase; AccABCD – Acetyl-CoA carboxylase. REDUCTIVE CITRIC ACID CYCLE: AclAB – ATP-citrate lyase; Mdh – Malate dehydrogenase; FumAB – Fumarate hydratase; FrdAB – Fumarate reductase; SucCD – Succinyl-CoA synthetase; OorABCD – 2-Oxoglutarate synthase; Idh2 – Isocitrate dehydrogenase/2-oxoglutarate carboxylase; AcnB – Aconitate hydratase; PorABDG – Pyruvate synthase; PycAB - Pyruvate carboxylase; PpsA – Phosphoenolpyruvate synthase water dikinase; PyK – Pyruvate:water dikinase. GLUCONEOGENESIS: Eno – Enolase; Pgm – Phosphoglycerate mutase; Pgk – Phosphoglycerate kinase; Gapor – Glyceraldehyde-3-phosphate dehydrogenase; Gapdh – Glyceraldehyde 3-phosphate dehydrogenase; Fba – Predicted fructose-bisphosphate aldolase; Tim – Triosephosphate isomerase; Fbp – Fructose-1,6-bisphosphatase I; Pgi – Phosphoglucose isomerase; Pgm – Phosphoglucomutase.DOI: http://dx.doi.org/10.7554/eLife.18990.00710.7554/eLife.18990.008Figure 3—source data 1.List of the proteins identified in the proteome of T. ammonificans grown under nitrate reducing conditions.DOI: http://dx.doi.org/10.7554/eLife.18990.008
